deethylsimazine degradation (PWY-5726)

Organism: Pseudomonas aeruginosa PAO1
Source: PAMDB

Proteins
conserved hypothetical protein (PA3170)

Metabolites
N-ethylammelide; ammonium; H2O; deethylsimazine; H+; N-ethylammeline; chloride